MNXR150332: cytochrome P-450 reductase

Reaction: NADP(+) (MNXM5) + Reduced flavoprotein (MNXM728241) = Oxidized flavoprotein (MNXM729105) + NADPH (MNXM738702)
Not balanced or not checked.
Compounds:
- NADP(+) (MNXM5; chebi:58349), C21H25N7O17P3, charge -3, SMILES NC(=O)C1=CC=C[N+]([C@@H]2O[C@H](COP(=O)([O-])OP(=O)([O-])OC[C@H]3O[C@@H](N4C=NC5=C4N=CN=C5N)[C@H](OP(=O)([O-])[O-])[C@@H]3O)[C@@H](O)[C@H]2O)=C1
- Reduced flavoprotein (MNXM728241; seedM:cpd12238)
- Oxidized flavoprotein (MNXM729105; seedM:cpd12264)
- NADPH (MNXM738702; chebi:57783), C21H26N7O17P3, charge -4, SMILES NC(=O)C1=CN([C@@H]2O[C@H](COP(=O)([O-])OP(=O)([O-])OC[C@H]3O[C@@H](N4C=NC5=C4N=CN=C5N)[C@H](OP(=O)([O-])[O-])[C@@H]3O)[C@@H](O)[C@H]2O)C=CC1
EC numbers: 1.6.2.4 (NADPH--hemoprotein reductase)

The same reaction in each source database:
- ModelSEED rxn12190 (cytochrome P-450 reductase; R08551): NADPH + H+ + Oxidized flavoprotein = NADP + Reduced flavoprotein
